Curated chemical-gene interactions, Comparative Toxicogenomics Database
Organism: Mus musculus

The compound results in increased expression of mRNA:
- Cdkn1a (PMID 30874336)

The compound results in increased expression of protein modified form:
- Trp53 (PMID 30874336)

Interactions in context:
- Pentachlorophenol inhibits the reaction [the compound results in increased expression of CDKN1A mRNA] (PMID 30874336)
- Pentachlorophenol inhibits the reaction [the compound results in increased expression of TRP53 protein modified form] (PMID 30874336)

Effects on cell and tissue processes:
- the compound results in increased DNA modification, in Liver (PMID 30874336)
- the compound results in increased DNA modification, in Kidney (PMID 30874336)
- Pentachlorophenol inhibits the reaction [the compound results in increased DNA modification], in Liver (PMID 30874336)
- Pentachlorophenol inhibits the reaction [the compound results in increased DNA modification], in Kidney (PMID 30874336)
- the compound affects nucleus organization, in Kidney Medulla (PMID 30874336)
- Pentachlorophenol inhibits the reaction [the compound affects nucleus organization], in Kidney Medulla (PMID 30874336)

Compound: lucidin 3-O-beta-primveroside (MeSH C064334)
